RHEA:37883: CoA:oxalate CoA-transferase

Enzyme classification: EC 2.8.3.19, CoA:oxalate CoA-transferase
Equation: oxalate + acetyl-CoA = oxalyl-CoA + acetate
Participants:
- oxalate [oxalate(2−)]: CHEBI:30623; formula C2O4, charge -2; SMILES O=C([O-])C(=O)[O-]
- acetyl-CoA [acetyl-CoA(4−)]: CHEBI:57288; formula C23H34N7O17P3S, charge -4; SMILES CC(=O)SCCNC(=O)CCNC(=O)[C@H](O)C(C)(C)COP(=O)([O-])OP(=O)([O-])OC[C@H]1O[C@@H](n2cnc3c(N)ncnc32)[C@H](O)[C@@H]1OP(=O)([O-])[O-]
- oxalyl-CoA [oxalyl-CoA(5−)]: CHEBI:57388; formula C23H31N7O19P3S, charge -5; SMILES CC(C)(COP(=O)([O-])OP(=O)([O-])OC[C@H]1O[C@@H](n2cnc3c(N)ncnc32)[C@H](O)[C@@H]1OP(=O)([O-])[O-])[C@@H](O)C(=O)NCCC(=O)NCCSC(=O)C(=O)[O-]
- acetate: CHEBI:30089; formula C2H3O2, charge -1; SMILES CC(=O)[O-]
Reaction SMILES (left to right): O=C([O-])C(=O)[O-].CC(=O)SCCNC(=O)CCNC(=O)[C@H](O)C(C)(C)COP(=O)([O-])OP(=O)([O-])OC[C@H]1O[C@@H](N2C=NC3=C2N=CN=C3N)[C@H](O)[C@@H]1OP(=O)([O-])[O-]>>CC(C)(COP(=O)([O-])OP(=O)([O-])OC[C@H]1O[C@@H](N2C=NC3=C2N=CN=C3N)[C@H](O)[C@@H]1OP(=O)([O-])[O-])[C@@H](O)C(=O)NCCC(=O)NCCSC(=O)C(=O)[O-].CC(=O)[O-]
Status: approved, chemically balanced.
Gene Ontology function: GO:0036412 acetyl-CoA:oxalate CoA-transferase activity
Cross-references: KEGG R10614; EcoCyc RXN0-7075; MetaCyc RXN0-7075

Enzymes curated in Swiss-Prot (2 proteins, 2 organisms):
- Acetobacter aceti: uctC, Acetyl-CoA:oxalate CoA-transferase (A9X6P9; experimental; PMID:23935849)
- Escherichia coli (strain K12): yfdE, Acetyl-CoA:oxalate CoA-transferase (P76518; experimental; PMID:23935849)

Literature: PMID:23935849
